Regulated operon: metS
Organism: Bacillus subtilis 168
Source: DBTBS 4.1

Genes
Genes Synonyms Direction Genome position Function COG ID
metS metG + 45633..47627 COG0143J

Operon evidence: Northern blotting
Reference: BSORF

Promoters

Binding factor Regulation Location Absolute position Binding seq.(cis-element) Experimental evidence
Spo0A Negative ND ND ND Molle V, et al. (2003): GS CH

Terminator

Terminator sequence Absolute position Position from stop codon Free energy [kcal/mol] Downstream of
CAAAAGGTGTTTCACGTGTAACAATTCGTCGAACACCTTTTGTGTTTCGACA
     >>>>>>>>>>>>>>    <<<<<<<<<<<<<<
47640..47671
13..44
-13.4
metS
